# CDK7
Type: protein
Organism: Homo sapiens
Identifier: P50613
Protein name: Cyclin-dependent kinase 7

Targets:
- CDK7 is a component of CAK complex (complex). PMID 30860024
- CDK7 up-regulates CDK1 by phosphorylation at Thr161. PMID 8344251
- CDK7 up-regulates the activity of CDK11B by phosphorylation at Thr595. PMID 16327805
- CDK7 up-regulates the activity of CDK12 by phosphorylation at Thr893. PMID 24662513
- CDK7 up-regulates the activity of CDK2 by phosphorylation at Thr160. PMID 10085115
- CDK7 up-regulates CDK4 by phosphorylation at Thr172. PMID 8139570
- CDK7 up-regulates the activity of CDK5 by phosphorylation at Ser159. PMID 14586172
- CDK7 up-regulates the activity of CDK9 by phosphorylation at Thr186. PMID 23064645
- CDK7 up-regulates ESR1 by phosphorylation at Ser118. PMID 10949034
- CDK7 up-regulates the activity of MCM2 by phosphorylation at Ser27, Ser139, Ser41. PMID 16899510
- CDK7 up-regulates NR5A1 by phosphorylation at Ser203. PMID 17901130
- CDK7 stabilizes POU5F1 by phosphorylation at Ser12. PMID 31306665
- CDK7 up-regulates RARA by phosphorylation at Ser77. PMID 9230306
- CDK7 up-regulates the activity of RARG by phosphorylation at Ser79, Ser77. PMID 10748061
- CDK7 up-regulates TP53 by phosphorylation at Ser392, Ser376, Ser371, Ser378. PMID 9315650
- CDK7 up-regulates the activity of XRN2 by phosphorylation at Thr439. PMID 26728557
- CDK7 down-regulates AR by phosphorylation at Ser516. PMID 21157430
- CDK7 down-regulates E2F1 by phosphorylation at Thr433, Ser403. PMID 10428966
- CDK7 destabilizes ERCC3 by phosphorylation at Ser90. PMID 30762924
- CDK7 down-regulates the activity of MBD4 by phosphorylation. PMID 31466944
- CDK7 down-regulates POLR2A by phosphorylation at Ser1766, Ser1899, Ser1882, Ser1871, Ser1675, Ser1944, Ser1927, Ser1647, Ser1913, Ser1951, Ser1892, Ser1724, Ser1717, Ser1738, Ser1626, Ser1654, Ser1920, Ser1934, Ser1787, Ser1619, Ser1696, Ser1668, Ser1864. PMID 14662762
- CDK7 acts, with unknown effect, on PCGF6 by phosphorylation at Ser30. PMID 12167161
- CDK7 acts, with unknown effect, on RARA by phosphorylation at Ser77. PMID 11955452
- CDK7 acts, with unknown effect, on TP53 by phosphorylation at Ser33. PMID 9372954